Possible Homo sapiens genes, matched automatically to the figure's text: WNT1, BMP2, LRP6, LRP5, PHLDB1, SMAD4, SOX9, SOST, DKK1, MESD, COL1A1, RUNX2, CCDC134, SEC24D, KDELR2, PLS3

Caption: During collagen synthesis in the ER, HSP47 and FKBP65 interact with procollagen molecules to ensure proper folding and cross-linking. FKBP65 also complexes with LH2 and regulates its hydroxylation activity. The KDEL receptor 2 (KDELR2) recognizes HSP47 and FKBP65 and allows their retro-translocation from the Golgi to the ER. OASIS is an ER transmembrane protein that relocates to the Golgi upon stress conditions, where its transcriptional factor domain is released by S2P cleavage and activates the transcription of UPR and ER stress responses genes in the nucleus. OASIS is also important for the expression of SEC24D, a COPII vesicle component involved in collagen secretion. OSTERIX (OSX) is another transcription factor crucial for early osteoblasts differentiation. It also modulates the WNT signaling pathway by inducing the expression of WNT inhibitors, for example SOST and DKK1. The WNT pathway is activated by the binding of WNT1 ligand to the LRP5/6 receptor. Within this pathway, MESD is an ER chaperone for the WNT receptors LRP5/6. BRIL is a transmembrane protein that, when mutated, activates the ERK/MAPK pathway ultimately leading to accumulation of SOX9, the master regulator of chondrogenesis. BRIL mutations have also been linked to inhibition of SERPINF1 encoding PEDF, that binds collagen I in the ECM. BMP1 cleaves the C-propeptide of collagen I. CCDC134 is involved in the regulation of the MAPK/ERK signaling. PHLDB1 facilitates the insulin-dependent activation of protein kinase B/Akt. FAM46A post-transcriptionally regulates collagen mRNA. PLS3 is a cytoskeletal protein. This figure has been generated using BioRender
Paper: Molecular drivers of osteogenesis imperfecta: a cellular and extracellular collagen disease. Silvia Cotti, et al. Clin Sci (Lond). 2025 Dec;139(24). PMC12794382, F3
Pathway figure: Proteins involved in OI without altering collagen I structure
